ATF7
Organism: Homo sapiens
Identifier: P17544
Protein name: Cyclic AMP-dependent transcription factor ATF-7

Regulation collected from pathway and interaction resources:
MAPK11 (Mitogen-activated protein kinase 11) acts on ATF7 [PhosphoSite, dbPTM, iPTMnet; PMID 18950637, 21858082, 17081983, 18669648, 19413330, 19690332]
MAPK8 (Mitogen-activated protein kinase 8) activates ATF7 [ELM, PhosphoNetworks, Wang; PMID 25301550, 26538579]
MAPK9 (Mitogen-activated protein kinase 9) acts on ATF7 [HPRD, PhosphoPoint; PMID 8649858]
PTP4A1 (Protein tyrosine phosphatase type IVA 1) inhibits ATF7 [DEPOD, HPRD, Lit-BM-17, Wang; PMID 11278933]
TAF12 (Transcription initiation factor TFIID subunit 12) activates ATF7 [HPRD, SIGNOR; PMID 15735663]
TAF4 (Transcription initiation factor TFIID subunit 4) inhibits ATF7 [HPRD, SIGNOR; PMID 15735663]
Signalling regulators without a cited paper, each inhibits ATF7: SUMO1 [Wang]
AR (Androgen receptor) regulates transcription of ATF7 [HTRIdb; PMID 20610535]
FOXP3 (Forkhead box protein P3) regulates transcription of ATF7 [HTRIdb; PMID 20554955]
MYC (Myc proto-oncogene protein) induces transcription of ATF7 [DoRothEA-A, HTRI, HTRIdb, RegNetwork, TRED, DoRothEA confidence A; PMID 12695333]
STAT6 (Signal transducer and activator of transcription 6) regulates transcription of ATF7 [PAZAR; PMID 21828071]
TAF12 (Transcription initiation factor TFIID subunit 12) induces transcription of ATF7 [GOA; PMID 17264123]
TAF4 (Transcription initiation factor TFIID subunit 4) represses transcription of ATF7 [TRRUST; PMID 16205117]
TP53 (Cellular tumor antigen p53) induces transcription of ATF7 [HTRI, HTRIdb, DoRothEA confidence D; PMID 16980608]
Phosphorylation at Thr51 by MAPK11 [PhosphoSite, dbPTM; PMID 17081983, 18669648, 18950637, 19413330, 19690332]
Binding partners, no direction known: ATF2 [HINT, HPRD, IntAct; PMID 20102225, 33961781, 12805554]; BACH1 [HINT, IntAct; PMID 20102225, 33961781]; FOS [HINT, HPRD, IntAct; PMID 20102225, 33961781, 15867431]; FOSL2 [HINT, IntAct; PMID 20102225, 33961781]; JUN [HINT, IntAct; PMID 20102225, 25609649, 35271311]; JUNB [HINT, IntAct; PMID 20102225, 33961781]

Intercellular roles and location: intracellular
NetPath pathways: Thymic stromal lymphopoietin (TSLP)